Reaction catalysed:
- 4-O-beta-D-mannopyranosyl-N-acetyl-D-glucosamine + phosphate = alpha-D-mannose 1-phosphate + N-acetyl-D-glucosamine
Rhea reactions: 4-O-beta-D-mannopyranosyl-N-acetyl-D-glucosamine + phosphate = alpha-D-mannose 1-phosphate + N-acetyl-D-glucosamine (RHEA:13145)

Swiss-Prot proteins (1 in 1 organisms):
- Bacteroides thetaiotaomicron (strain ATCC 29148 / DSM 2079 / JCM 5827 / CCUG 10774 / NCTC 10582 / VPI-5482 / E50): BT_1033 (Q8A8Y4)

This is EC 2.4.1.320, 1,4-beta-mannosyl-N-acetylglucosamine phosphorylase.
Class: Transferases (EC 2.-.-.-) > Glycosyltransferases (EC 2.4.-.-) > Hexosyltransferases (EC 2.4.1.-)
Comments:
- The enzyme isolated from the anaerobic bacterium Bacteroides thetaiotaomicron is involved in the degradation of host-derived N-glycans.
